# GHRH
Organism: Homo sapiens
Source: CellChatDB, pathway

Members (5):
- GHRH, GHRHR, GHSR, VIPR1, VIPR2